Subunit: PI4K2B
Organism: Homo sapiens

Complexes listed under this subunit:
- PI4K2B x2 [PDB; PDB:4wtv]